Characterization of the Neurospora crassa Cell Fusion Proteins, HAM-6, HAM-7, HAM-8, HAM-9, HAM-10, AMPH-1 and WHI-2
Characterization of the Neurospora crassa Cell Fusion Proteins, HAM-6, HAM-7, HAM-8, HAM-9, HAM-10, AMPH-1 and WHI-2. Ci Fu, et al. PLoS One. 2014;9(10):e107773. PMC4184795, F10

PP-1, ADV-1, SNF-5, and RCO-1/RCM-1 are transcription factors required for CAT fusion. MIK-1/MEK-1/MAK-1 and NRC-1/MEK-2/MAK-2 are two MAP kinase pathways required for CAT fusion. HAM-2/HAM-3/HAM-4/MOB-3/PP2A/PPG-1 form the STRIPAK complex that regulates MAK-1 nuclear accumulation. HAM-1/SO and MAK-2 engage in Ping-Pong signaling behavior during CAT fusion. HAM-6/HAM-7/HAM-8 are required at the plasma membrane/cell wall for MAK-1 pathway activation. HAM-10 may regulate vesicular trafficking and could potentially respond to calcium signaling during cell fusion. AMPH-1 regulates vesicular trafficking and endocytosis during cell fusion. WHI-2 may regulate the MAP kinase pathways through a general stress response pathway. The role of HAM-9 during CAT fusion remains to be determined.
